Microbial metabolism in diverse environments (part 7 of 14)
KEGG reference pathway map01120

## Further reactions
Formate <=> CO2. Reaction R00519: Formate + NAD+ <=> H+ + CO2 + NADH [EC 1.17.1.9]. Catalysed by formate dehydrogenase (FDH, K00122); formate dehydrogenase major subunit (fdoG, fdhF, K00123); formate dehydrogenase iron-sulfur subunit (fdoH, fdsB, K00124); formate dehydrogenase subunit delta (fdsD, K00126); formate dehydrogenase subunit gamma (fdoI, fdsG, K00127); formate dehydrogenase beta subunit (fdwB, K22515).
Formate <=> CO2. Reaction R10797: Formate + Coenzyme F420 <=> CO2 + Reduced coenzyme F420 [EC 1.17.98.3]. Catalysed by formate dehydrogenase (coenzyme F420) beta subunit (fdhB, K00125); formate dehydrogenase (coenzyme F420) alpha subunit (fdhA, K22516).
Links 3,4-Dihydroxybenzoate and 4-Aminobenzoate. Reaction R05280: 3,4-Dihydroxybenzoate + Ammonia <=> 4-Aminobenzoate + Oxygen + 2 H+ [EC 1.14.12.-].
4-Aminobenzoate <=> 4-Hydroxyaniline. Reaction R02561: 4-Aminobenzoate + Oxygen + NADH + H+ <=> 4-Hydroxyaniline + CO2 + NAD+ + H2O [EC 1.14.13.27]. Enzyme: 4-aminobenzoate 1-monooxygenase.
Links 4-Hydroxyaniline and p-Benzoquinone. Reaction R06852: 4-Hydroxyaniline + H2O <=> p-Benzoquinone + Ammonia [EC 1.4.-.-].
p-Benzoquinone <=> Hydroquinone. Reaction R05244: p-Benzoquinone + NADPH + H+ <=> Hydroquinone + NADP+ [EC 1.6.5.6]. Catalysed by p-benzoquinone reductase (NADPH) (pnpB, K23528).
p-Benzoquinone <=> 4-Nitrophenol. Reaction R05258: p-Benzoquinone + Nitrite + NADP+ + H2O <=> 4-Nitrophenol + Oxygen + NADPH + H+ [EC 1.14.13.167]. Catalysed by 4-nitrocatechol/4-nitrophenol 4-monooxygenase (pnpA, K21725).
4-Nitrophenol <=> 4-Nitrocatechol. Reaction R03023: 4-Nitrophenol + Oxygen + NADH + H+ <=> 4-Nitrocatechol + NAD+ + H2O [EC 1.14.13.29]. Catalysed by 4-nitrophenol 2-monooxygenase / 4-nitrocatechol 4-monooxygenase, oxygenase component (npcA, K21726); 4-nitrophenol 2-monooxygenase / 4-nitrocatechol 4-monooxygenase, reductase component (npcB, K21727); 4-nitrophenol 2-monooxygenase (nphA1, K29135).
4-Nitrocatechol <=> Benzene-1,2,4-triol. Reaction R05265: 4-Nitrocatechol + Oxygen + 3 H+ <=> Benzene-1,2,4-triol + Nitrite + H2O [EC 1.14.-.-].
4-Aminobenzoate <=> 4-Hydroxyaniline. Reaction R02562: 4-Aminobenzoate + Oxygen + NADPH + H+ <=> 4-Hydroxyaniline + CO2 + NADP+ + H2O [EC 1.14.13.27]. Enzyme: 4-aminobenzoate 1-monooxygenase.
Links 4-Aminobenzoate + 4-Aminobenzenesulfonate and 4-Carboxy-4'-sulfoazobenzene. Reaction R05277: 4-Aminobenzenesulfonate + 4-Aminobenzoate <=> 4-Carboxy-4'-sulfoazobenzene + 4 H+ [EC 1.7.1.-].
4-Hydroxybenzoate <=> Hydroquinone. Reaction R01297: 4-Hydroxybenzoate + Oxygen + NADH + H+ <=> Hydroquinone + CO2 + NAD+ + H2O [EC 1.14.13.64]. Enzyme: 4-hydroxybenzoate 1-hydroxylase.
4-Hydroxybenzoate <=> 3,4-Dihydroxybenzoate. Reaction R01298: 4-Hydroxybenzoate + Oxygen + NADPH + H+ <=> 3,4-Dihydroxybenzoate + NADP+ + H2O [EC 1.14.13.2, 1.14.13.33]. Catalysed by p-hydroxybenzoate 3-monooxygenase (pobA, K00481).
4-Hydroxybenzoate <=> Hydroquinone. Reaction R01299: 4-Hydroxybenzoate + Oxygen + NADPH + H+ <=> Hydroquinone + CO2 + NADP+ + H2O [EC 1.14.13.64]. Enzyme: 4-hydroxybenzoate 1-hydroxylase.
4-Hydroxybenzoate <=> 4-Hydroxybenzoyl-CoA. Reaction R01300: ATP + 4-Hydroxybenzoate + CoA <=> AMP + Diphosphate + 4-Hydroxybenzoyl-CoA [EC 6.2.1.27]. Catalysed by 4-hydroxybenzoate-CoA ligase (hbaA, K04105); 3-hydroxybenzoate/4-hydroxybenzoate---CoA ligase (hcl, K20458).
4-Hydroxybenzoyl-CoA <=> Benzoyl-CoA. Reaction R05316: 4-Hydroxybenzoyl-CoA + Reduced ferredoxin <=> Benzoyl-CoA + Oxidized ferredoxin + H2O [EC 1.1.7.1]. Catalysed by 4-hydroxybenzoyl-CoA reductase subunit gamma (hcrC, hbaB, K04107); 4-hydroxybenzoyl-CoA reductase subunit alpha (hcrA, hbaC, K04108); 4-hydroxybenzoyl-CoA reductase subunit beta (hcrB, hbaD, K04109).
Benzoyl-CoA <=> 2,3-Epoxy-2,3-dihydrobenzoyl-CoA. Reaction R09555: Benzoyl-CoA + NADPH + H+ + Oxygen <=> 2,3-Epoxy-2,3-dihydrobenzoyl-CoA + NADP+ + H2O [EC 1.14.13.208]. Catalysed by benzoyl-CoA 2,3-epoxidase subunit A (boxA, K15511); benzoyl-CoA 2,3-epoxidase subunit B (boxB, K15512).
4-Hydroxybenzoate <=> 4-Hydroxybenzoyl-CoA. Reaction R01301: 4-Hydroxybenzoyl-CoA + H2O <=> 4-Hydroxybenzoate + CoA [EC 3.1.2.23]. Catalysed by 4-hydroxybenzoyl-CoA thioesterase (K01075).
Benzoate <=> Benzoyl-CoA. Reaction R01422: ATP + Benzoate + CoA <=> AMP + Diphosphate + Benzoyl-CoA [EC 6.2.1.25]. Catalysed by 4-hydroxybenzoate-CoA ligase (hbaA, K04105); benzoate-CoA ligase (badA, K04110).
Reaction R01427: Benzoate <=> 3-Hydroxybenzoate.
3-Hydroxybenzoate <=> 2,3-Dihydroxybenzoate. Reaction R01508: 3-Hydroxybenzoate + Reduced acceptor + Oxygen <=> 2,3-Dihydroxybenzoate + Acceptor + H2O [EC 1.14.99.23]. Enzyme: 3-hydroxybenzoate 2-monooxygenase.
2,3-Dihydroxybenzoate <=> Catechol. Reaction R00821: 2,3-Dihydroxybenzoate <=> Catechol + CO2 [EC 4.1.1.46]. Catalysed by 2,3-dihydroxybenzoate decarboxylase (DHBD, K14333).
2,3-Dihydroxybenzoate <=> 3-Carboxy-2-hydroxymuconate semialdehyde. Reaction R01507: 2,3-Dihydroxybenzoate + Oxygen <=> 3-Carboxy-2-hydroxymuconate semialdehyde [EC 1.13.11.14]. Catalysed by 2,3-dihydroxy-p-cumate/2,3-dihydroxybenzoate 3,4-dioxygenase (cmtC, dhbA, K10621).
3-Hydroxybenzoate <=> 3,4-Dihydroxybenzoate. Reaction R01628: 3-Hydroxybenzoate + Oxygen + NADPH + H+ <=> 3,4-Dihydroxybenzoate + NADP+ + H2O [EC 1.14.13.23]. Enzyme: 1.14.99.14 Transferred to.
3-Hydroxybenzoate <=> 2,5-Dihydroxybenzoate. Reaction R02589: 3-Hydroxybenzoate + Oxygen + NADH + H+ <=> 2,5-Dihydroxybenzoate + NAD+ + H2O [EC 1.14.13.24]. Catalysed by 3-hydroxybenzoate 6-monooxygenase (nagX, K22270).
Benzoate <=> (1R,6S)-1,6-Dihydroxycyclohexa-2,4-diene-1-carboxylate. Reaction R05622: Benzoate + NADPH + H+ + Oxygen <=> (1R,6S)-1,6-Dihydroxycyclohexa-2,4-diene-1-carboxylate + NADP+ [EC 1.14.12.10]. Catalysed by benzoate/toluate 1,2-dioxygenase subunit alpha (benA-xylX, K05549); benzoate/toluate 1,2-dioxygenase subunit beta (benB-xylY, K05550); benzoate/toluate 1,2-dioxygenase reductase component (benC-xylZ, K05784).
4-Chlorobenzoate <=> 4-Chlorobenzoyl-CoA. Reaction R03932: ATP + 4-Chlorobenzoate + CoA <=> AMP + Diphosphate + 4-Chlorobenzoyl-CoA [EC 6.2.1.33]. Catalysed by 4-chlorobenzoate-CoA ligase (fcbA, K14417).
4-Chlorobenzoyl-CoA <=> 4-Hydroxybenzoyl-CoA. Reaction R04101: 4-Chlorobenzoyl-CoA + H2O <=> 4-Hydroxybenzoyl-CoA + Cl- + H+ [EC 3.8.1.7]. Catalysed by 4-chlorobenzoyl-CoA dehalogenase (fcbB, K14418).
4-Chlorobenzoyl-CoA <=> 2,4-Dichlorobenzoyl-CoA. Reaction R05276: 4-Chlorobenzoyl-CoA + Hydrochloric acid + NADP+ <=> 2,4-Dichlorobenzoyl-CoA + NADPH + H+ [EC 1.21.1.2]. Enzyme: 2,4-dichlorobenzoyl-CoA reductase.
2,3-Dihydroxytoluene <=> 2-Hydroxy-6-keto-2,4-heptadienoate. Reaction R04089: 2,3-Dihydroxytoluene + Oxygen <=> 2-Hydroxy-6-keto-2,4-heptadienoate [EC 1.13.11.2, 1.13.11.-]. Catalysed by catechol 2,3-dioxygenase (dmpB, xylE, K00446); catechol 2,3-dioxygenase (catE, K07104).
Formylmethanofuran <=> Formate. Reaction R08060: Formylmethanofuran + H2O <=> Formate + Methanofuran [EC 1.2.7.12]. Catalysed by formylmethanofuran dehydrogenase subunit A (fwdA, fmdA, K00200); formylmethanofuran dehydrogenase subunit B (fwdB, fmdB, K00201); formylmethanofuran dehydrogenase subunit C (fwdC, fmdC, K00202); formylmethanofuran dehydrogenase subunit D (fwdD, fmdD, K00203); 4Fe-4S ferredoxin (fwdH, K00204); 4Fe-4S ferredoxin (fwdF, fmdF, K00205); 4Fe-4S ferredoxin (fwdG, K11260); formylmethanofuran dehydrogenase subunit E (fwdE, fmdE, K11261).
Links Coenzyme M + 5-Methyl-H4SPT and 2-(Methylthio)ethanesulfonate + Tetrahydrosarcinapterin. Reaction R12291: 5-Methyl-H4SPT + Coenzyme M + 2 Sodium cation(side 1) <=> Tetrahydrosarcinapterin + 2-(Methylthio)ethanesulfonate + 2 Sodium cation(side 2) [EC 7.2.1.4]. Catalysed by tetrahydromethanopterin S-methyltransferase subunit A (mtrA, K00577); tetrahydromethanopterin S-methyltransferase subunit B (mtrB, K00578); tetrahydromethanopterin S-methyltransferase subunit C (mtrC, K00579); tetrahydromethanopterin S-methyltransferase subunit D (mtrD, K00580); tetrahydromethanopterin S-methyltransferase subunit E (mtrE, K00581); tetrahydromethanopterin S-methyltransferase subunit F (mtrF, K00582); tetrahydromethanopterin S-methyltransferase subunit G (mtrG, K00583); tetrahydromethanopterin S-methyltransferase subunit H (mtrH, K00584).
Links Nicotine and Nicotinate. Reaction R02861: Nicotine + CO2 + H+ <=> 1-Methylpyrrolinium + Nicotinate.
Nicotinate <=> 6-Hydroxynicotinate. Reaction R01720: Nicotinate + NADP+ + H2O <=> 6-Hydroxynicotinate + NADPH + H+ [EC 1.17.1.5]. Catalysed by nicotinate dehydrogenase FAD-subunit (ndhF, K20445); nicotinate dehydrogenase small FeS subunit (ndhS, K20446); nicotinate dehydrogenase large molybdopterin subunit (ndhL, K20447); nicotinate dehydrogenase medium molybdopterin subunit (ndhM, K20448).
6-Hydroxynicotinate <=> 6-Oxo-1,4,5,6-tetrahydronicotinate. Reaction R03164: 6-Hydroxynicotinate + Reduced ferredoxin <=> 6-Oxo-1,4,5,6-tetrahydronicotinate + Oxidized ferredoxin [EC 1.3.7.1]. Catalysed by 6-hydroxynicotinate reductase (hnr, K20449).
6-Oxo-1,4,5,6-tetrahydronicotinate <=> 2-Formylglutarate. Reaction R07984: 6-Oxo-1,4,5,6-tetrahydronicotinate + 2 H2O <=> 2-Formylglutarate + Ammonia [EC 3.5.2.18]. Catalysed by enamidase (ena, K15358).
2-Formylglutarate <=> (S)-2-(Hydroxymethyl)glutarate. Reaction R07985: 2-Formylglutarate + NADH + H+ <=> (S)-2-(Hydroxymethyl)glutarate + NAD+ [EC 1.1.1.291]. Catalysed by 2-hydroxymethylglutarate dehydrogenase (hgd, K19647).
Links (S)-2-(Hydroxymethyl)glutarate and 2-Methyleneglutarate. Reaction R07986: (S)-2-(Hydroxymethyl)glutarate <=> 2-Methyleneglutarate + H2O.
Reaction R03908: 2-Methyleneglutarate <=> Methylitaconate [EC 5.4.99.4]. Catalysed by 2-methyleneglutarate mutase (mgm, K20450).
Reaction R03070: Methylitaconate <=> 2,3-Dimethylmaleate [EC 5.3.3.6]. Catalysed by methylitaconate Delta-isomerase (mii, K20451).
2,3-Dimethylmaleate <=> (2R,3S)-2,3-Dimethylmalate. Reaction R03069: 2,3-Dimethylmaleate + H2O <=> (2R,3S)-2,3-Dimethylmalate [EC 4.2.1.85]. Catalysed by dimethylmaleate hydratase large subunit (dmdA, K20452); dimethylmaleate hydratase small subunit (dmdB, K20453).
(2R,3S)-2,3-Dimethylmalate <=> Pyruvate. Reaction R01355: (2R,3S)-2,3-Dimethylmalate <=> Propanoate + Pyruvate [EC 4.1.3.32]. Catalysed by 2,3-dimethylmalate lyase (dml, K20454).
(R)-6-Hydroxynicotine <=> 5-(N-Methyl-4,5-dihydro-1H-pyrrol-2-yl)pyridin-2-ol. Reaction R11050: (R)-6-Hydroxynicotine + Oxygen <=> 5-(N-Methyl-4,5-dihydro-1H-pyrrol-2-yl)pyridin-2-ol + Hydrogen peroxide [EC 1.5.3.6]. Catalysed by (R)-6-hydroxynicotine oxidase (6-hdno, K19890).
5-(N-Methyl-4,5-dihydro-1H-pyrrol-2-yl)pyridin-2-ol <=> 6-Hydroxypseudooxynicotine. Reaction R11049: 5-(N-Methyl-4,5-dihydro-1H-pyrrol-2-yl)pyridin-2-ol + H2O <=> 6-Hydroxypseudooxynicotine [EC 1.5.3.5, 1.5.3.6]. Enzyme: (S)-6-hydroxynicotine oxidase.
Links 6-Hydroxypseudooxynicotine and Methylamine + 6-Hydroxy-3-succinoylpyridine. Reaction R09471: 6-Hydroxypseudooxynicotine + 2 H2O <=> 6-Hydroxy-3-succinoylpyridine + Methylamine.
Methylamine <=> Formaldehyde. Reaction R00606: Methylamine + H2O + 2 Amicyanin <=> Formaldehyde + Ammonia + 2 Reduced amicyanin + 2 H+ [EC 1.4.9.1]. Catalysed by quinohemoprotein amine dehydrogenase (qhpA, K08685); methylamine dehydrogenase light chain (mauA, K15228); methylamine dehydrogenase heavy chain (mauB, K15229).
Formaldehyde <=> Formate. Reaction R00604: Formaldehyde + NAD+ + H2O <=> Formate + NADH + H+ [EC 1.2.1.46]. Catalysed by glutathione-independent formaldehyde dehydrogenase (fdhA, K00148).
Formaldehyde <=> Formate. Reaction R00614: 2 Formaldehyde + H2O <=> Formate + Methanol [EC 1.2.98.1]. Catalysed by formaldehyde dismutase / methanol dehydrogenase (mdo, K17067); formaldehyde dismutase (fdm, K17068).
Formaldehyde <=> S-(Hydroxymethyl)glutathione. Reaction R06982: Glutathione + Formaldehyde <=> S-(Hydroxymethyl)glutathione [EC 4.4.1.22]. Catalysed by S-(hydroxymethyl)glutathione synthase (gfa, K03396).
S-(Hydroxymethyl)glutathione <=> S-Formylglutathione. Reaction R06983: S-(Hydroxymethyl)glutathione + NAD+ <=> S-Formylglutathione + NADH + H+ [EC 1.1.1.284]. Catalysed by S-(hydroxymethyl)glutathione dehydrogenase / alcohol dehydrogenase (frmA, ADH5, K00121).
S-Formylglutathione <=> Formate. Reaction R00527: S-Formylglutathione + H2O <=> Formate + Glutathione [EC 3.1.2.12]. Catalysed by S-formylglutathione hydrolase (frmB, ESD, K01070).
Formaldehyde <=> 5,10-Methylenetetrahydromethanopterin. Reaction R08058: 5,6,7,8-Tetrahydromethanopterin + Formaldehyde <=> 5,10-Methylenetetrahydromethanopterin + H2O [EC 4.2.1.147]. Catalysed by 5,6,7,8-tetrahydromethanopterin hydro-lyase (fae, K10713); bifunctional enzyme Fae/Hps (fae-hps, K13812).
Methylamine <=> N-Methyl-L-glutamate. Reaction R01586: Methylamine + L-Glutamate <=> Ammonia + N-Methyl-L-glutamate [EC 2.1.1.21]. Catalysed by methylamine---glutamate N-methyltransferase subunit A (mgsA, K22081); methylamine---glutamate N-methyltransferase subunit B (mgsB, K22082); methylamine---glutamate N-methyltransferase subunit C (mgsC, K22083).
N-Methyl-L-glutamate <=> Formaldehyde. Reaction R00609: N-Methyl-L-glutamate + Acceptor + H2O <=> L-Glutamate + Formaldehyde + Reduced acceptor [EC 1.5.99.5]. Catalysed by methylglutamate dehydrogenase subunit A (mgdA, K22084); methylglutamate dehydrogenase subunit B (mgdB, K22085); methylglutamate dehydrogenase subunit C (mgdC, K22086); methylglutamate dehydrogenase subunit D (mgdD, K22087).
Links 2,6-Dihydroxypseudooxynicotine and 2,6-Dihydroxy-N-methylmyosmine. Reaction R07947: 2,6-Dihydroxypseudooxynicotine <=> 2,6-Dihydroxy-N-methylmyosmine + H2O. Non-enzymatic.
2,6-Dihydroxypyridine <=> 2,3,6-Trihydroxypyridine. Reaction R04130: 2,6-Dihydroxypyridine + Oxygen + NADH + H+ <=> 2,3,6-Trihydroxypyridine + NAD+ + H2O [EC 1.14.13.10]. Catalysed by 2,6-dihydroxypyridine 3-monooxygenase (dhpH, K19189).
Links 2,3,6-Trihydroxypyridine and Blue pigment. Reaction R07948: 2 2,3,6-Trihydroxypyridine + 2 Oxygen <=> Blue pigment + 2 Hydrogen peroxide. Non-enzymatic.
Links 2,3,6-Trihydroxypyridine and Maleamate. Reaction R07949: 2,3,6-Trihydroxypyridine + Oxygen + H+ <=> Maleamate + 2 H+ + CO2.
4-Methylaminobutyrate <=> 4-Aminobutanoate. Reaction R10102: 4-Methylaminobutyrate + Oxygen + H2O <=> 4-Aminobutanoate + Formaldehyde + Hydrogen peroxide [EC 1.5.3.19]. Catalysed by 4-methylaminobutanoate oxidase (formaldehyde-forming) (mabO, K19191).
5-Methyltetrahydrofolate <=> 5,10-Methylenetetrahydrofolate. Reaction R01224: 5-Methyltetrahydrofolate + NADP+ <=> 5,10-Methylenetetrahydrofolate + NADPH + H+ [EC 1.5.1.20, 1.5.1.53]. Catalysed by methylenetetrahydrofolate reductase (NADPH) (MTHFR, K25004); methylenetetrahydrofolate reductase [NAD(P)H] (K25009).
Toluene <=> o-Cresol. Reaction R03560: Toluene + Oxygen + NADH + H+ <=> o-Cresol + NAD+ + H2O [EC 1.14.13.243]. Catalysed by phenol/toluene 2-monooxygenase (NADH) P3/A3 (dmpN, poxD, K16242); phenol/toluene 2-monooxygenase (NADH) P1/A1 (dmpL, poxB, K16243); phenol/toluene 2-monooxygenase (NADH) P2/A2 (dmpM, poxC, K16244); phenol/toluene 2-monooxygenase (NADH) P4/A4 (dmpO, poxE, K16245); phenol/toluene 2-monooxygenase (NADH) P5/A5 (dmpP, poxF, K16246); phenol/toluene 2-monooxygenase (NADH) P0/A0 (dmpK, poxA, K16249).
o-Cresol <=> 2,3-Dihydroxytoluene. Reaction R03608: o-Cresol + Oxygen + NADH + H+ <=> 2,3-Dihydroxytoluene + NAD+ + H2O [EC 1.14.13.243]. Catalysed by phenol/toluene 2-monooxygenase (NADH) P3/A3 (dmpN, poxD, K16242); phenol/toluene 2-monooxygenase (NADH) P1/A1 (dmpL, poxB, K16243); phenol/toluene 2-monooxygenase (NADH) P2/A2 (dmpM, poxC, K16244); phenol/toluene 2-monooxygenase (NADH) P4/A4 (dmpO, poxE, K16245); phenol/toluene 2-monooxygenase (NADH) P5/A5 (dmpP, poxF, K16246); phenol/toluene 2-monooxygenase (NADH) P0/A0 (dmpK, poxA, K16249).
Toluene <=> 3-Cresol. Reaction R03562: Toluene + Oxygen + NADPH + H+ <=> 3-Cresol + NADP+ + H2O [EC 1.14.13.-]. Catalysed by toluene monooxygenase system protein A (tmoA, tbuA1, K15760); toluene monooxygenase system protein B (tmoB, tbuU, K15761); toluene monooxygenase system ferredoxin subunit (tmoC, tbuB, K15762); toluene monooxygenase system protein D (tmoD, tbuV, K15763); toluene monooxygenase system protein E (tmoE, tbuA2, K15764); toluene monooxygenase electron transfer component (tmoF, tbuC, K15765).
3-Cresol <=> 2,3-Dihydroxytoluene. Reaction R03566: 3-Cresol + Oxygen + NADPH + H+ <=> 2,3-Dihydroxytoluene + NADP+ + H2O [EC 1.14.13.7]. Catalysed by phenol 2-monooxygenase (NADPH) (K03380).
3-Cresol <=> 3-Hydroxybenzyl alcohol. Reaction R07665: 3-Cresol + Oxygen + NADH + H+ <=> 3-Hydroxybenzyl alcohol + NAD+ + H2O [EC 1.14.13.-].
3-Hydroxybenzyl alcohol <=> 3-Hydroxybenzaldehyde. Reaction R04136: 3-Hydroxybenzyl alcohol + NADP+ <=> 3-Hydroxybenzaldehyde + NADPH + H+ [EC 1.1.1.97]. Enzyme: 3-hydroxybenzyl-alcohol dehydrogenase.
3-Hydroxybenzaldehyde <=> 3-Hydroxybenzoate. Reaction R07666: 3-Hydroxybenzaldehyde + NADP+ + H2O <=> 3-Hydroxybenzoate + NADPH + H+ [EC 1.2.1.7]. Enzyme: benzaldehyde dehydrogenase (NADP+).
3-Hydroxybenzaldehyde <=> 3-Hydroxybenzoate. Reaction R07667: 3-Hydroxybenzaldehyde + NAD+ + H2O <=> 3-Hydroxybenzoate + NADH + H+ [EC 1.2.1.28, 1.2.1.64]. Catalysed by benzaldehyde dehydrogenase (NAD) (xylC, K00141).
Toluene <=> 4-Cresol. Reaction R05666: Toluene + NADH + H+ + Oxygen <=> 4-Cresol + NAD+ + H2O [EC 1.14.13.236]. Catalysed by toluene monooxygenase system protein A (tmoA, tbuA1, K15760); toluene monooxygenase system protein B (tmoB, tbuU, K15761); toluene monooxygenase system ferredoxin subunit (tmoC, tbuB, K15762); toluene monooxygenase system protein D (tmoD, tbuV, K15763); toluene monooxygenase system protein E (tmoE, tbuA2, K15764); toluene monooxygenase electron transfer component (tmoF, tbuC, K15765).
4-Cresol <=> 4-Hydroxybenzaldehyde. Reaction R02675: 4-Cresol + 4 Oxidized azurin + H2O <=> 4-Hydroxybenzaldehyde + 4 Reduced azurin + 4 H+ [EC 1.17.9.1]. Catalysed by 4-cresol dehydrogenase (hydroxylating) flavoprotein subunit (pchF, K05797); 4-cresol dehydrogenase (hydroxylating) cytochrome subunit (pchC, K20200).
4-Hydroxybenzaldehyde <=> 4-Hydroxybenzoate. Reaction R01293: 4-Hydroxybenzaldehyde + NAD+ + H2O <=> 4-Hydroxybenzoate + NADH + H+ [EC 1.2.1.28, 1.2.1.64]. Catalysed by benzaldehyde dehydrogenase (NAD) (xylC, K00141).
4-Hydroxybenzaldehyde <=> 4-Hydroxybenzoate. Reaction R01294: 4-Hydroxybenzaldehyde + NADP+ + H2O <=> 4-Hydroxybenzoate + NADPH + H+ [EC 1.2.1.7, 1.2.1.96]. Catalysed by 4-hydroxybenzaldehyde dehydrogenase (NADP+) (pchA, K20199).
Coenzyme F420 <=> Reduced coenzyme F420. Reaction R03025: Coenzyme F420 + Hydrogen <=> Reduced coenzyme F420 [EC 1.12.98.1]. Catalysed by coenzyme F420 hydrogenase subunit alpha (frhA, K00440); coenzyme F420 hydrogenase subunit beta (frhB, K00441); coenzyme F420 hydrogenase subunit delta (frhD, K00442); coenzyme F420 hydrogenase subunit gamma (frhG, K00443).
Coenzyme F420 <=> Coenzyme F420-3. Reaction R09401: ATP + Coenzyme F420 + L-Glutamate <=> ADP + Coenzyme F420-3 + Orthophosphate [EC 6.3.2.32]. Catalysed by gamma-F420-2:alpha-L-glutamate ligase (cofF, K14940).
Salicylate <=> Catechol. Reaction R00818: Salicylate + Oxygen + NADH + H+ <=> Catechol + CO2 + NAD+ + H2O [EC 1.14.13.1]. Catalysed by salicylate hydroxylase (K00480).
D-Gluconic acid <=> 6-Phospho-D-gluconate. Reaction R01737: ATP + D-Gluconic acid <=> ADP + 6-Phospho-D-gluconate [EC 2.7.1.12]. Catalysed by gluconokinase (idnK, gntK, K00851); gluconokinase (gntK, K25031).
D-Gluconic acid <=> 2-Keto-D-gluconic acid. Reaction R01739: D-Gluconic acid + NADP+ <=> 2-Keto-D-gluconic acid + NADPH + H+ [EC 1.1.1.215]. Catalysed by glyoxylate/hydroxypyruvate/2-ketogluconate reductase (ghrB, K00090); 2-ketogluconate reductase (K22229).
2-Keto-D-gluconic acid <=> 6-Phospho-2-dehydro-D-gluconate. Reaction R02658: ATP + 2-Keto-D-gluconic acid <=> ADP + 6-Phospho-2-dehydro-D-gluconate [EC 2.7.1.13]. Catalysed by dehydrogluconokinase (kguK, K11441).
D-Gluconic acid <=> 2-Keto-D-gluconic acid. Reaction R01741: D-Gluconic acid + FAD <=> 2-Keto-D-gluconic acid + FADH2 [EC 1.1.99.3]. Catalysed by gluconate 2-dehydrogenase alpha chain (K06151); gluconate 2-dehydrogenase gamma chain (K06152); gluconate 2-dehydrogenase (acceptor) , cytochrome c subunit (K06150).
2-Dehydro-3-deoxy-D-gluconate <=> (4S)-4,6-Dihydroxy-2,5-dioxohexanoate. Reaction R01542: 2-Dehydro-3-deoxy-D-gluconate + NAD+ <=> (4S)-4,6-Dihydroxy-2,5-dioxohexanoate + NADH + H+ [EC 1.1.1.125, 1.1.1.127]. Catalysed by 2-dehydro-3-deoxy-D-gluconate 5-dehydrogenase (kduD, K00065).
L-Aspartate 4-semialdehyde <=> (2S,4S)-4-Hydroxy-2,3,4,5-tetrahydrodipicolinate. Reaction R10147: L-Aspartate 4-semialdehyde + Pyruvate <=> (2S,4S)-4-Hydroxy-2,3,4,5-tetrahydrodipicolinate + H2O [EC 4.3.3.7]. Catalysed by 4-hydroxy-tetrahydrodipicolinate synthase (dapA, K01714).
L-2,4-Diaminobutanoate <=> 1,3-Diaminopropane. Reaction R07650: L-2,4-Diaminobutanoate <=> 1,3-Diaminopropane + CO2 [EC 4.1.1.86]. Catalysed by L-2,4-diaminobutyrate decarboxylase (ddc, K13745).
Ectoine <=> 5-Hydroxyectoine. Reaction R08050: Ectoine + 2-Oxoglutarate + Oxygen <=> 5-Hydroxyectoine + Succinate + CO2 [EC 1.14.11.55]. Catalysed by ectoine hydroxylase (ectD, K10674).
5-Hydroxyectoine <=> (2S,3S)-2-Acetamido-3-hydroxy-4-aminobutyrate. Reaction R13638: 5-Hydroxyectoine + H2O <=> (2S,3S)-2-Acetamido-3-hydroxy-4-aminobutyrate [EC 3.5.4.44]. Catalysed by ectoine hydrolase (doeA, K15783).
(2S,3S)-2-Acetamido-3-hydroxy-4-aminobutyrate <=> 4-Amino-L-allothreonine. Reaction R13639: (2S,3S)-2-Acetamido-3-hydroxy-4-aminobutyrate + H2O <=> 4-Amino-L-allothreonine + Acetate [EC 3.5.1.125]. Catalysed by N2-acetyl-L-2,4-diaminobutanoate deacetylase (doeB, K15784).
Reaction R13640: 4-Amino-L-allothreonine <=> L-2,4-Diaminobutanoate.
2-Hydroxy-5-carboxymethylmuconate semialdehyde <=> 5-Carboxymethyl-2-hydroxymuconate. Reaction R04419: 2-Hydroxy-5-carboxymethylmuconate semialdehyde + NADP+ + H2O <=> 5-Carboxymethyl-2-hydroxymuconate + NADPH + H+ [EC 1.1.1.312]. Catalysed by 2-hydroxy-4-carboxymuconate semialdehyde hemiacetal dehydrogenase (ligC, K10219).
2-Oxohept-3-enedioate <=> 2,4-Dihydroxyhept-2-enedioate. Reaction R04132: 2-Oxohept-3-enedioate + H2O <=> 2,4-Dihydroxyhept-2-enedioate [EC 4.2.1.-]. Catalysed by 2-oxo-hept-3-ene-1,7-dioate hydratase (hpaH, K02509).
Cyclohexane-1-carboxylate <=> Cyclohexane-1-carbonyl-CoA. Reaction R13299: Succinyl-CoA + Cyclohexane-1-carboxylate <=> Succinate + Cyclohexane-1-carbonyl-CoA [EC 2.3.1.315]. Catalysed by succinyl-CoA:cyclohexane-1-carboxylate CoA transferase (K27540).
Cyclohexane-1-carbonyl-CoA <=> Cyclohex-1-ene-1-carbonyl-CoA. Reaction R10601: Cyclohexane-1-carbonyl-CoA + Electron-transferring flavoprotein <=> Cyclohex-1-ene-1-carbonyl-CoA + Reduced electron-transferring flavoprotein [EC 1.3.8.11]. Catalysed by cyclohexane-1-carbonyl-CoA dehydrogenase (K19067).
Pimeloyl-CoA <=> 6-Carboxyhex-2-enoyl-CoA. Reaction R05311: Pimeloyl-CoA + NAD+ <=> 6-Carboxyhex-2-enoyl-CoA + NADH + H+ [EC 1.3.1.62]. Catalysed by pimeloyl-CoA dehydrogenase large subunit (pimC, K04118); pimeloyl-CoA dehydrogenase small subunit (pimD, K28556).
6-Carboxyhex-2-enoyl-CoA <=> 3-Hydroxypimeloyl-CoA. Reaction R05601: 6-Carboxyhex-2-enoyl-CoA + H2O <=> 3-Hydroxypimeloyl-CoA [EC 4.2.1.-].
3-Hydroxypimeloyl-CoA <=> 3-Oxopimeloyl-CoA. Reaction R05305: 3-Hydroxypimeloyl-CoA + NAD+ <=> 3-Oxopimeloyl-CoA + NADH + H+ [EC 1.1.1.259, 1.1.1.35]. Catalysed by 3-hydroxyacyl-CoA dehydrogenase / enoyl-CoA hydratase / 3-hydroxybutyryl-CoA epimerase (fadJ, K01782); 3-hydroxyacyl-CoA dehydrogenase / enoyl-CoA hydratase / 3-hydroxybutyryl-CoA epimerase / enoyl-CoA isomerase (fadB, K01825); 3-hydroxyacyl-CoA dehydrogenase (fadN, K07516).
3-Oxopimeloyl-CoA <=> Glutaryl-CoA. Reaction R05586: 3-Oxopimeloyl-CoA + CoA <=> Glutaryl-CoA + Acetyl-CoA [EC 2.3.1.16]. Catalysed by acetyl-CoA acyltransferase (fadA, fadI, K00632).
Dimethylamine <=> Methylamine. Reaction R01588: Dimethylamine + H2O + Electron-transferring flavoprotein <=> Methylamine + Formaldehyde + Reduced electron-transferring flavoprotein [EC 1.5.8.1]. Catalysed by dimethylamine/trimethylamine dehydrogenase (dmd-tmd, K00317).
Trimethylamine <=> Dimethylamine. Reaction R02511: Trimethylamine + H2O + Electron-transferring flavoprotein <=> Dimethylamine + Formaldehyde + Reduced electron-transferring flavoprotein [EC 1.5.8.2]. Catalysed by dimethylamine/trimethylamine dehydrogenase (dmd-tmd, K00317).
Reaction R11624: D-Tagaturonate <=> D-Fructuronate [EC 5.1.2.7]. Catalysed by tagaturonate epimerase (uxaE, K21619).
Caffeine <=> Theobromine. Reaction R07920: S-Adenosyl-L-methionine + Theobromine <=> S-Adenosyl-L-homocysteine + Caffeine [EC 2.1.1.160]. Catalysed by caffeine synthase (DXMT, K12731).
Theobromine <=> 7-Methylxanthine. Reaction R07919: S-Adenosyl-L-methionine + 7-Methylxanthine <=> S-Adenosyl-L-homocysteine + Theobromine [EC 2.1.1.159, 2.1.1.160]. Catalysed by theobromine synthase (MXMT, K12730); caffeine synthase (DXMT, K12731).
Links Theobromine and Formaldehyde + 3-Methylxanthine. Reaction R07963: Theobromine + NADH + H+ + Oxygen <=> 3-Methylxanthine + NAD+ + Formaldehyde + H2O [EC 1.13.12.-].
3-Methylxanthine <=> Xanthine. Reaction R07967: 3-Methylxanthine + NADH + H+ + Oxygen <=> Xanthine + NAD+ + Formaldehyde + H2O [EC 1.14.13.179]. Catalysed by methylxanthine N3-demethylase (ndmB, K21723).
Xanthine <=> Urate. Reaction R02103: Xanthine + NAD+ + H2O <=> Urate + NADH + H+ [EC 1.17.1.4]. Catalysed by xanthine dehydrogenase molybdenum-binding subunit (ygeS, xdhA, K00087); xanthine dehydrogenase/oxidase (XDH, K00106); xanthine dehydrogenase YagR molybdenum-binding subunit (yagR, K11177); xanthine dehydrogenase YagS FAD-binding subunit (yagS, K11178); xanthine dehydrogenase FAD-binding subunit (ygeT, xdhB, K13479); xanthine dehydrogenase iron-sulfur-binding subunit (ygeU, xdhC, K13480); xanthine dehydrogenase small subunit (xdhA, K13481); xanthine dehydrogenase large subunit (xdhB, K13482); xanthine dehydrogenase YagT iron-sulfur-binding subunit (yagT, K13483).
Urate <=> 5-Hydroxyisourate. Reaction R02106: Urate + Oxygen + H2O <=> 5-Hydroxyisourate + Hydrogen peroxide [EC 1.7.3.3]. Catalysed by urate oxidase (uaZ, K00365); urate oxidase / 2-oxo-4-hydroxy-4-carboxy-5-ureidoimidazoline decarboxylase (pucL, K16838).
5-Hydroxyisourate <=> 5-Hydroxy-2-oxo-4-ureido-2,5-dihydro-1H-imidazole-5-carboxylate. Reaction R06601: 5-Hydroxyisourate + H2O <=> 5-Hydroxy-2-oxo-4-ureido-2,5-dihydro-1H-imidazole-5-carboxylate [EC 3.5.2.17]. Catalysed by 5-hydroxyisourate hydrolase (uraH, pucM, K07127); hydroxyisourate hydrolase (HIUH, K19964).
5-Hydroxy-2-oxo-4-ureido-2,5-dihydro-1H-imidazole-5-carboxylate <=> (S)-Allantoin. Reaction R06604: 5-Hydroxy-2-oxo-4-ureido-2,5-dihydro-1H-imidazole-5-carboxylate <=> (S)-Allantoin + CO2 [EC 4.1.1.97]. Catalysed by urate oxidase / 2-oxo-4-hydroxy-4-carboxy-5-ureidoimidazoline decarboxylase (pucL, K16838); 2-oxo-4-hydroxy-4-carboxy-5-ureidoimidazoline decarboxylase (hpxQ, K16840).
(S)-Allantoin <=> Allantoate. Reaction R02425: (S)-Allantoin + H2O <=> Allantoate [EC 3.5.2.5]. Catalysed by allantoinase (allB, K01466); allantoinase (hpxB, K16842).
Allantoate <=> (S)-Ureidoglycolate + Urea. Reaction R02422: Allantoate + H2O <=> (S)-Ureidoglycolate + Urea [EC 3.5.3.4]. Catalysed by allantoicase (alc, ALLC, K01477).
Urea <=> Cyanamide. Reaction R00778: Urea <=> Cyanamide + H2O [EC 4.2.1.69]. Catalysed by cyanamide hydratase (DDI2_3, K06035).
Urea <=> HCO3- + Ammonia. Reaction R13420: Urea + 2 H2O <=> HCO3- + 2 Ammonia [EC 3.5.1.5]. Catalysed by urease (URE, K01427); urease subunit alpha (ureC, K01428); urease subunit beta (ureB, K01429); urease subunit gamma (ureA, K01430); urease subunit gamma/beta (ureAB, K14048).
Ammonia <=> L-Glutamine. Reaction R00253: ATP + L-Glutamate + Ammonia <=> ADP + Orthophosphate + L-Glutamine [EC 6.3.1.2]. Catalysed by glutamine synthetase (glnA, GLUL, K01915).
(S)-Ureidoglycolate <=> Ammonia + CO2. Reaction R00469: (S)-Ureidoglycolate + H2O <=> Glyoxylate + 2 Ammonia + CO2 [EC 3.5.1.116]. Catalysed by ureidoglycolate amidohydrolase (UAH, K18151).
(S)-Ureidoglycolate <=> Oxalureate. Reaction R02935: (S)-Ureidoglycolate + NAD+ <=> Oxalureate + NADH + H+ [EC 1.1.1.154, 1.1.1.350]. Catalysed by ureidoglycolate dehydrogenase (NAD+) (allD, K00073).
(S)-Ureidoglycolate <=> Oxalureate. Reaction R02936: (S)-Ureidoglycolate + NADP+ <=> Oxalureate + NADPH + H+ [EC 1.1.1.154]. Catalysed by ureidoglycolate dehydrogenase (NAD+) (allD, K00073).
Allantoate <=> (S)-Ureidoglycine. Reaction R02423: Allantoate + H2O <=> (S)-Ureidoglycine + Ammonia + CO2 [EC 3.5.3.9]. Catalysed by allantoate deiminase (allC, K02083).
(S)-Ureidoglycine <=> (S)-Ureidoglycolate. Reaction R05554: (S)-Ureidoglycine + H2O <=> (S)-Ureidoglycolate + Ammonia [EC 3.5.3.26]. Catalysed by (S)-ureidoglycine aminohydrolase (ylbA, UGHY, K14977).
